Inhibition, Cyclooxygenase 1 activity
Key event 1103, AOP-Wiki

Level of organisation: Molecular
Component: process prostaglandin-endoperoxide synthase activity (GO:0004666), object prostaglandin G/H synthase 1 (PR:000013427), action decreased
Downstream events: Decreased, Prostaglandin F2alpha concentration, plasma

Part of:
- Cyclooxygenase 1 (COX1) inhibition leading to renal failure and mortality (AOP 177, as molecular initiating event)